cyanide detoxification I (MetaCyc pathway; reactions matched in BKMS-react)

- cysteine synthase (EC 2.5.1.47) [Saccharomyces cerevisiae S288C MET17, MCY1, HSU1; Escherichia coli K-12 cysK, cysM; Arabidopsis thaliana DES1, CYSC1, CYSD1, CYSD2, OASA1, OASC, OASB; Bacillus subtilis subsp. subtilis str. 168 cysK, ytkP]; L-3-cyanoalanine synthase (EC 4.4.1.9) [Arabidopsis thaliana CYSC1, CYSD1, CYSD2]; thiosulfate sulfurtransferase (EC 2.8.1.1) [Homo sapiens TST; Mus musculus Tst; Saccharomyces cerevisiae S288C RDL2; Escherichia coli K-12 glpE, pspE, ygaP, ynjE; Arabidopsis thaliana STR16, STR18, STR1, STR2]: L-cysteine + hydrogen cyanide = L-3-cyanoalanine + hydrogen sulfide
   note: natural substrates
   ids: KEGG R02846,R03524; MetaCyc L-3-CYANOALANINE-SYNTHASE-RXN; SABIO-RK 3312,8566; BRENDA BR3447
- cyanoalanine nitrilase (EC 3.5.5.4) [Arabidopsis thaliana NIT4]; 3-Cyanoalanine hydratase (EC 4.2.1.65) [Arabidopsis thaliana NIT4]: L-Asparagine = 3-cyanoalanine + H2O
   note: natural substrates
   ids: KEGG R01267; MetaCyc 3-CYANOALANINE-HYDRATASE-RXN; SABIO-RK 1484; BRENDA BR441
- cyanoalanine nitrilase (EC 3.5.5.4) [Arabidopsis thaliana NIT4]: 3-cyano-L-alanine + 2 H2O = L-aspartate + NH3
   note: natural substrates
   ids: KEGG R00486; MetaCyc 3.5.5.4-RXN; SABIO-RK 918; BRENDA BR48303
Gene names in square brackets are Swiss-Prot proteins with that EC number.